# anthranilate degradation I (aerobic) (PWY-6079)

Organism: Pseudomonas aeruginosa PAO1
Source: PAMDB

## Proteins
anthranilate dioxygenase small subunit (antB, PA2513); anthranilate dioxygenase large subunit (antA, PA2512)

## Metabolites
H+; oxygen; anthranilate; catechol; CO2; ammonium